Pathway: glycerophospholipid metabolism
Organism: Acidithiobacillus ferrooxidans (strain ATCC 23270 / DSM 14882 / CIP 104768 / NCIMB 8455) (Ferrobacillus ferrooxidans (strain ATCC 23270))

Class: Membrane lipid metabolism

Member: Glycerol-3-phosphate dehydrogenase [NAD(P)+], gene gpsA (AFE_2126), UniProt B7J4Y4, EC 1.1.1.94
  dihydroxyacetone phosphate + NADH + H(+) => sn-glycerol 3-phosphate + NAD(+) [RHEA:11092]
  dihydroxyacetone phosphate + NADPH + H(+) => sn-glycerol 3-phosphate + NADP(+) [RHEA:11096]
  Location: Cytoplasm
  Function: Catalyzes the reduction of the glycolytic intermediate dihydroxyacetone phosphate (DHAP) to sn-glycerol 3-phosphate (G3P), the key precursor for phospholipid synthesis.
  Evidence for the pathway: by sequence model
